MNXR163569: 11-hydroxyferruginol,[reduced NADPH---hemoprotein reductase]:oxygen oxidoreductase

Reaction: carnosate + 3 [Oxidized NADPH---hemoprotein reductase] + 4 H2O = 3 [Reduced NADPH---hemoprotein reductase] + 3 O2 + 11-hydroxyferruginol
Not balanced or not checked.
Compounds:
- carnosate (MNXM726161; chebi:138943), C20H27O4, charge -1, SMILES CC(C)C1=CC2=C(C(O)=C1O)[C@@]1(C(=O)[O-])CCCC(C)(C)[C@@H]1CC2
- [Oxidized NADPH---hemoprotein reductase] (MNXM729103; keggC:C03161)
- H2O (WATER; mnx:WATER), H2O, charge 0, SMILES [H]O[H]
- [Reduced NADPH---hemoprotein reductase] (MNXM728239; keggC:C03024)
- O2 (MNXM735438; chebi:15379), O2, charge 0, SMILES O=O
- 11-hydroxyferruginol (MNXM745645; chebi:138942), C20H30O2, charge 0, SMILES CC(C)C1=C(O)C(O)=C2C(=C1)CC[C@H]1C(C)(C)CCC[C@]21C
EC numbers: 1.14.14.61 (carnosic acid synthase)

The same reaction in each source database:
- KEGG R11973 (11-hydroxyferruginol,[reduced NADPH---hemoprotein reductase]:oxygen oxidoreductase): 11-Hydroxyferruginol + 3 [Reduced NADPH---hemoprotein reductase] + 3 Oxygen <=> Carnosic acid + 3 [Oxidized NADPH---hemoprotein reductase] + 4 H2O
